Pathway figure: Differential roles of JNK1 and JNK2 in skin cancers
Paper: The JNK Signaling Pathway in Inflammatory Skin Disorders and Cancer . Manel B. Hammouda, et al. Cells. 2020 Apr;9(4):857. PMC7226813, F5
Text mining of the figure suggests these Homo sapiens genes: SHH, MALT1, CYLD, ATF2, JUN, FOS

Caption: Differential roles of JNK1 and JNK2 in skin cancers. In BCC, JNK1/2 activates Jun/Fos, and enhances their interaction with phosphorylated ATF2, which then enhances SHH/Gli induced tumorigenesis. In SCC, MKK4/7 activates JNK1 and JNK2. JNK1 induces apoptosis, whereas JNK2 promotes carcinogenesis in an AP1-dependent manner. SCCA1 promotes SCC via inhibition of JNK1 and CYLD inhibits SCC via suppression of JNK2/AP1 cascade. In melanoma, the MALT1, MKK4/7, and JNK/AP1 signaling cascade promotes melanoma cell proliferation and migration, whereas CYLD inhibits it.
